Tryptophan metabolism (SABIO-RK pathway)

1. H2O + L-Tryptophan + O2 <-> NH3 + H2O2 + Indolepyruvate
   L-amino-acid oxidase (EC 1.4.3.2): Agkistrodon rhodostoma; Bungarus fasciatus A8QL52; Daboia russelii G8XQX1, P0DI90, P86535; Naja kaouthia P0C2D4; Naja oxiana P0DI91; Ophiophagus hannah; Rattus norvegicus Hao2 (Q07523)
   cofactors: FAD
2. 2 H+ + L-Tryptophan + 2 NADPH + 2 O2 <-> 3 H2O + 2 NADP+ + CO2 + Indole-3-acetaldoxime
   Acting on paired donors with incorporation of molecular oxygen (EC 1.14): Sinapis alba CYP79B1 (O81345)
   tryptophan N-monooxygenase (EC 1.14.14.156): Arabidopsis thaliana
3. L-Tryptophan + O2 + Tetrahydrobiopterin <-> H2O + 6,7-Dihydrobiopterin + 5-Hydroxy-L-tryptophan
   tryptophan 5-monooxygenase (EC 1.14.16.4): Homo sapiens TPH1 (P17752), TPH2 (Q8IWU9); Oryctolagus cuniculus TPH1 (P17290)
   inhibitors (-): L-Phenylalanine
   cofactors: Fe2+
4. L-Tryptophan + O2 <-> Formylkynurenine
   indoleamine 2,3-dioxygenase (EC 1.13.11.52): Branchiostoma floridae; Monosiga brevicollis; Nematostella vectensis; Sulculus diversicolor MIP-I (Q6F3I3)
   tryptophan 2,3-dioxygenase (EC 1.13.11.11): Monosiga brevicollis
   cofactors: Heme
5. ATP + L-Tryptophan + tRNA(Trp) <-> Diphosphate + AMP + L-Tryptophanyl-tRNA(Trp)
   tryptophan---tRNA ligase (EC 6.1.1.2): Bacillus subtilis trpS (P21656); Escherichia coli trpS (P00954)
6. L-Tryptophan <-> CO2 + Tryptamine
   aromatic-L-amino-acid decarboxylase (EC 4.1.1.28): Bacillus atrophaeus I0DFJ0; Capsicum annuum TDC1 (C0LIF1)
   cofactors: Pyridoxal phosphate
7. L-Tryptophan + O2 <-> CO2 + NH3 + 3-Indoleglycolaldehyde
8. L-Tryptophan + O2 <-> L-Formylkynurenine
   indoleamine 2,3-dioxygenase (EC 1.13.11.52): Anolis carolinensis LOC100560005 (H9GF95); Aspergillus oryzae AO090020000618 (Q2U3U2), AO090003001248 (Q2UJE7); Danio rerio ido1 (A2Q0R5); Gallus gallus; Homo sapiens IDO1 (P14902), IDO2 (Q6ZQW0); Monodelphis domestica; Mus musculus Ido1 (P28776), Ido2 (Q8R0V5); Ornithorhynchus anatinus IDO (B3Y9H6), IDO2 (B3Y9H7); Oryctolagus cuniculus G1SJI2; Oryzias latipes ido1 (A0A3B3IEZ6), LOC101169805 (H2LMG8); Pelodiscus sinensis japonicus; Saccharomyces cerevisiae BNA2 (P47125); Sulculus diversicolor ido1 (A2Q0R5); Xenopus laevis ido2.L (A2BD60)
   tryptophan 2,3-dioxygenase (EC 1.13.11.11): Canis lupus; Cupriavidus metallidurans kynA (Q1LK00); Homo sapiens TDO2 (P48775); Macaca fascicularis TDO2 (G7P6G7); Mus musculus CAT (P00432), Tdo2 (P48776); Rattus norvegicus Tdo2 (P21643); Xanthomonas campestris kynA (Q8PDA8)
   activators (+): Catalase; Indole-3-ethanol; L-Ascorbate; Methylene blue
   inhibitors (-): (3R,4R)-3,4-Dihydroxy-2,2-dimethyl-3,4-dihydro-2H-benzo[g]chromene-5,10-dione; (3R,4S)-3-Hydroxy-2,2-dimethyl-4-(4-morpholinyl)-3,4-dihydro-2H-benzo[g]chromene-5,10-dione; (3R,4S)-3-Hydroxy-4-methoxy-2,2-dimethyl-3,4-dihydro-2H-benzo[g]chromene-5,10-dione; (3R,4S)-4-(Allylamino)-3-hydroxy-2,2-dimethyl-3,4-dihydro-2H-benzo[g]chromene-5,10-dione; (3R,4S)-4-(Benzylamino)-3-hydroxy-2,2-dimethyl-3,4-dihydro-2H-benzo[g]chromene-5,10-dione; (3R,4S)-4-(Benzylsulfanyl)-3-hydroxy-2,2-dimethyl-3,4-dihydro-2H-benzo[g]chromene-5,10-dione; (3R,4S)-4-(Butylamino)-3-hydroxy-2,2-dimethyl-3,4-dihydro-2H-benzo[g]chromene-5,10-dione; (3S,4R)-3-Bromo-4-hydroxy-2,2-dimethyl-3,4-dihydro-2H-benzo[g]chromene-5,10-dione; (3S,4S)-3-Hydroxy-2,2-dimethyl-4-(4-morpholinyl)-3,4-dihydro-2H-benzo[g]chromene-5,10-dione; (3S,4S)-3-Hydroxy-4-methoxy-2,2-dimethyl-3,4-dihydro-2H-benzo[g]chromene-5,10-dione; (3S,4S)-4-(Allylamino)-3-hydroxy-2,2-dimethyl-3,4-dihydro-2H-benzo[g]chromene-5,10-dione; (3S,4S)-4-(Benzylamino)-3,6-dihydroxy-2,2-dimethyl-3,4-dihydro-2H-benzo[g]chromene-5,10-dione; (3S,4S)-4-(Benzylamino)-3,9-dihydroxy-2,2-dimethyl-3,4-dihydro-2H-benzo[g]chromene-5,10-dione; (3S,4S)-4-(Benzylamino)-3-hydroxy-2,2-dimethyl-3,4-dihydrobenzo[g]chromene-5,10-dione; (3S,4S)-4-(Benzyloxy)-3-hydroxy-2,2-dimethyl-3,4-dihydro-2H-benzo[g]chromene-5,10-dione; (3S,4S)-4-(Benzylsulfanyl)-3-hydroxy-2,2-dimethyl-3,4-dihydro-2H-benzo[g]chromene-5,10-dione; (3S,4S)-4-(Butylamino)-3-hydroxy-2,2-dimethyl-3,4-dihydro-2H-benzo[g]chromene-5,10-dione; (S)-2-Amino-5-((R)-1-(carboxymethylamino)-3-(3-methyl-1,4-dioxo-1,4-dihydronaphthalen-2-ylthio)-1-oxopropan-2-ylamino)-5-oxopentanoic acid; 1,2-Naphthoquinone; 1,4-Naphthoquinone; 1-Methyl-D-tryptophan; 1-Methyltryptophan; 2,2-Dimethyl-3,4-epoxy-2H-naphtho[2,3-b]pyran-5,10-dione; 2,3-Dichloro-1,4-naphthoquinone; 2-Hydroxy-1,4-naphthoquinone; 2-Methoxy-1,4-naphthoquinone; 5-Hydroxy-1,4-naphthoquinone; 6-Hydroxy-2,2-dimethyl-2H-benzo[g]chromene-5,10-dione; 6-Methoxy-2,2-dimethyl-2H-benzo[g]chromene-5,10-dione; 680C91; 7-Hydroxy-2,2-dimethyl-2H-benzo[g]chromene-5,10-dione; 7-Methoxy-2,2-dimethyl-2H-benzo[g]chromene-5,10-dione; 8-Hydroxy-2,2-dimethyl-2H-benzo[g]chromene-5,10-dione; 8-Methoxy-2,2-dimethyl-2H-benzo[g]chromene-5,10-dione; 9-Methoxy-2,2-dimethyl-2H-benzo[g]chromene-5,10-dione; 9-O-Demethyltrigonostemone; D-Tryptophan; Dihydrotanshinone I; Epacadostat; GNE-A; GNE-B; GNE-C; GNE-D; GNE-E; INCB024360; Indole-3-acrylic acid; Indole-3-ethanol; L-1-Methyltryptophan; LM10; Menadione; Methyl 2-methyl-5,10-dioxo-5,10-dihydro-2H-benzo[g]chromene-2-carboxylate; Mitomycin C; N-(1,3-Benzodioxol-5-yl)-2-[[5-(4-methylphenyl)-[1,3]thiazolo[2,3-c][1,2,4]triazol-3-yl]sulfanyl]acetamide; N-Methyl-L-tryptophan; Necrostatin-1; Norharmane; S-(1,4-Dihydroxy-3-methylnaphthalen-2-yl)glutathione; Shikonin; Xyloidone; alpha-Caryopterone; alpha-Lapachone
   cofactors: Fe2+; Heme; L-Ascorbate; Methylene blue
9. L-Tryptophan + O2 <-> H2O + CO2 + Indole-3-acetamide
   tryptophan 2-monooxygenase (EC 1.13.12.3): Pseudomonas savastanoi iaaM (P06617)
   inhibitors (-): Indolepyruvate
10. H2O + L-Tryptophan <-> Pyruvate + NH3 + Indole
   tryptophanase (EC 4.1.99.1): Proteus vulgaris tnaA (P28796)
   inhibitors (-): L-Alanine; L-Methionine; L-Phenylalanine; Oxindolyl-L-alanine; beta-Phenyl-DL-serine
11. L-Tryptophan + 2-Oxoglutarate <-> L-Glutamate + Indolepyruvate
   histidinol-phosphate transaminase (EC 2.6.1.9): Thermotoga maritima hisC (Q9X0D0)
   tyrosine transaminase (EC 2.6.1.5): Trypanosoma cruzi P33447
   branched-chain-amino-acid transaminase (EC 2.6.1.42): Bacillus brevis; Methanococcus aeolicus ilvE (A6UWA0)
   aromatic-amino-acid transaminase (EC 2.6.1.57): Bacillus brevis; Methanococcus aeolicus; Saccharomyces cerevisiae ARO8 (P53090)
   tryptophan transaminase (EC 2.6.1.27): Rattus norvegicus Tat (P04694); Thermococcus litoralis OCC_04737 (Q9UWK8), OCC_04335 (Q9UWK9)
   aspartate transaminase (EC 2.6.1.1): Bacillus brevis
   cofactors: Pyridoxal phosphate
12. L-Phenylalanine + O2 + Tetrahydrobiopterin <-> H2O + L-Tyrosine + 6,7-Dihydrobiopterin
   phenylalanine 4-monooxygenase (EC 1.14.16.1): Homo sapiens PAH (P00439)
   tryptophan 5-monooxygenase (EC 1.14.16.4): Homo sapiens TPH1 (P17752), TPH2 (Q8IWU9); Oryctolagus cuniculus TPH1 (P17290)
   cofactors: Fe2+
13. O2 + Anthranilate + Tetrahydrobiopterin <-> H2O + 6,7-Dihydrobiopterin + 3-Hydroxyanthranilate
14. NAD+ + NH3 + 2-Oxoadipate <-> NADH + H+ + H2O + 2-Aminomuconate
15. NADP+ + NH3 + 2-Oxoadipate <-> H+ + H2O + NADPH + 2-Aminomuconate
16. NAD+ + Coenzyme A + 2-Oxoadipate <-> NADH + H+ + CO2 + Glutaryl-CoA
   dihydrolipoyl dehydrogenase (EC 1.2.4.2 2.3.1.61 1.8.1.4): Azotobacter vinelandii P18925, sucA (P20707), sucB (P20708)
17. 2-Oxoglutarate + L-Kynurenine <-> L-Glutamate + 4-(2-Aminophenyl)-2,4-dioxobutanoate
   kynurenine---oxoglutarate transaminase (EC 2.6.1.7): Aedes aegypti KAT (Q95VY4); Homo sapiens AADAT (Q8N5Z0); Rattus norvegicus Aadat (Q64602)
   inhibitors (-): Hg2+; L-2-Aminoadipate; p-Chloromercuribenzoate
   cofactors: Pyridoxal phosphate
18. 2-Oxoglutarate + L-Kynurenine <-> H2O + L-Glutamate + Kynurenate
   kynurenine---oxoglutarate transaminase (EC 2.6.1.7): Rattus norvegicus Kyat1 (Q08415), Aadat (Q64602)
   inhibitors (-): 2-Aminooxyacetic acid
   cofactors: Pyridoxal phosphate
19. 2-Oxoglutarate + 3-Hydroxykynurenine <-> L-Glutamate + 4-(2-Amino-3-hydroxyphenyl)-2,4-dioxobutanoate
   kynurenine---oxoglutarate transaminase (EC 2.6.1.7): Rattus norvegicus Aadat (Q64602)
   inhibitors (-): L-2-Aminoadipate
   cofactors: Pyridoxal phosphate
20. NH3 + Oxaloacetate + 2-Oxoglutarate <-> 2 O2 + 5-(2'-Carboxyethyl)-4,6-dihydroxypicolinate
21. 2-Oxoglutarate + 3-Hydroxy-L-kynurenine <-> L-Glutamate + 4-(2-Amino-3-hydroxyphenyl)-2,4-dioxobutanoate
22. 2-Oxoglutarate + 5-Hydroxykynurenine <-> Amino acid + 4-(2-Amino-5-hydroxyphenyl)-2,4-dioxobutanoate
23. 2-Oxoglutarate + 5-Hydroxy-L-tryptophan <-> L-Glutamate + 5-Hydroxyindolepyruvate
24. Glutaryl-CoA + Acceptor <-> CO2 + Crotonoyl-CoA + Reduced acceptor
   glutaryl-CoA dehydrogenase (EC 1.3.8.6): Homo sapiens GCDH (Q92947)
25. NAD+ + Indole-3-ethanol <-> NADH + H+ + Indole-3-acetaldehyde
   alcohol dehydrogenase (EC 1.1.1.1): Homo sapiens ADH4 (P08319)
26. NADP+ + Indole-3-ethanol <-> H+ + NADPH + Indole-3-acetaldehyde
   alcohol dehydrogenase (NADP+) (EC 1.1.1.2): Gallus gallus; Sus scrofa AKR1A1 (P50578)
   aldehyde reductase (EC 1.1.1.21): Gallus gallus; Homo sapiens AKR1B1 (P15121); Sus scrofa AKR1B1 (P80276)
27. 3-Indoleacetaldoxime <-> H2O + 3-Indoleacetonitrile
   Ammonia-lyases (EC 4.3.1): Rhodococcus globerulus oxd (Q76EV4)
28. H2O + O2 + 5-Hydroxykynurenamine <-> H2O + NH3 + H2O2 + 4,6-Dihydroxyquinoline
29. CO2 + 5-Hydroxykynurenamine <-> 5-Hydroxykynurenine
30. H+ + NADPH + O2 + Indolelactate <-> H2O + NADP+ + 6-Hydroxyindolelactate
31. NAD+ + Indolelactate <-> NADH + H+ + Indolepyruvate
32. 2-Oxobutyrate + Tryptophan <-> Aminobutyrate + Ketoacid
   kynurenine---oxoglutarate transaminase (EC 2.6.1.7): Aedes aegypti KAT (Q95VY4)
33. 2-Oxobutyrate + Asparagine <-> Aminobutyrate + Ketoacid
   kynurenine---oxoglutarate transaminase (EC 2.6.1.7): Aedes aegypti KAT (Q95VY4)
34. 2-Oxobutyrate + Glutamine <-> Aminobutyrate + Ketoacid
   kynurenine---oxoglutarate transaminase (EC 2.6.1.7): Aedes aegypti KAT (Q95VY4)
35. 2-Oxobutyrate + Alanine <-> Pyruvate + Aminobutyrate
   kynurenine---oxoglutarate transaminase (EC 2.6.1.7): Aedes aegypti KAT (Q95VY4)
36. 2-Oxobutyrate + Leucine <-> Aminobutyrate + Ketoacid
   kynurenine---oxoglutarate transaminase (EC 2.6.1.7): Aedes aegypti KAT (Q95VY4)
37. 2-Oxobutyrate + Tyrosine <-> Aminobutyrate + Ketoacid
   kynurenine---oxoglutarate transaminase (EC 2.6.1.7): Aedes aegypti KAT (Q95VY4)
38. 2-Oxobutyrate + Cysteine <-> Aminobutyrate + Ketoacid
   kynurenine---oxoglutarate transaminase (EC 2.6.1.7): Aedes aegypti KAT (Q95VY4)
39. 2-Oxobutyrate + Methionine <-> Aminobutyrate + Ketoacid
   kynurenine---oxoglutarate transaminase (EC 2.6.1.7): Aedes aegypti KAT (Q95VY4)
40. 2-Oxobutyrate + Phenylalanine <-> Aminobutyrate + Ketoacid
   kynurenine---oxoglutarate transaminase (EC 2.6.1.7): Aedes aegypti KAT (Q95VY4)
41. 2-Oxobutyrate + Histidine <-> Aminobutyrate + Ketoacid
   kynurenine---oxoglutarate transaminase (EC 2.6.1.7): Aedes aegypti KAT (Q95VY4)
42. 2-Oxobutyrate + Serine <-> Aminobutyrate + Ketoacid
   kynurenine---oxoglutarate transaminase (EC 2.6.1.7): Aedes aegypti KAT (Q95VY4)
43. H2O + Xanthurenic acid <-> 4-(2-Amino-3-hydroxyphenyl)-2,4-dioxobutanoate
44. Xanthurenic acid <-> 8-Methoxykynurenate
45. Acetyl-CoA + Serotonin <-> Coenzyme A + N-Acetylserotonin
   aralkylamine N-acetyltransferase (EC 2.3.1.87): Homo sapiens AANAT (Q16613); Oryza sativa SNAT1 (Q5KQI6); Ovis aries AANAT (Q29495); Rattus norvegicus Aanat (Q64666)
46. 2 Acetyl-CoA <-> Coenzyme A + Acetoacetyl-CoA
   acetyl-CoA C-acetyltransferase (EC 2.3.1.9): Arabidopsis thaliana PED1 (Q56WD9); Candida tropicalis PACTA (Q12598); Clostridium acetobutylicum thlA (P45359); Enterococcus faecalis EF_1364 (Q835L3), mvaE (Q9FD70); Helianthus annuus; Homo sapiens ACAT1 (P24752); Rattus norvegicus Acat1 (P17764), Acat2 (Q5XI22); Rhizobium sp. (Cicer); Sus scrofa LCTHIO (Q9TUF6); Thermus thermophilus; Zoogloea ramigera
   acetyl-CoA C-acyltransferase (EC 2.3.1.16): Candida tropicalis P33290; Escherichia coli fadA (P21151), fadB (P21177); Helianthus annuus; Mycobacterium tuberculosis fadA5 (I6XHI4), fadA6 (I6XHJ3); Rattus norvegicus Acaa1b (P07871), Scp2 (P11915), Acaa2 (P13437), Acaa1a (P21775)
   [acyl-carrier-protein] S-acetyltransferase (EC 2.3.1.38): Streptomyces collinus
   activators (+): K+; KCl; NaCl
   cofactors: Mg2+
47. NAD+ + (S)-3-Hydroxybutanoyl-CoA <-> NADH + H+ + Acetoacetyl-CoA
   3-hydroxyacyl-CoA dehydrogenase (EC 1.1.1.35): Escherichia coli fadA (P21151), fadB (P21177); Homo sapiens HSD17B10 (Q99714); Rattus norvegicus
   3-hydroxy-2-methylbutyryl-CoA dehydrogenase (EC 1.1.1.178): Rattus norvegicus
48. (S)-3-Hydroxybutanoyl-CoA <-> H2O + Crotonoyl-CoA
   3-hydroxypropionyl-CoA dehydratase (EC 4.2.1.116): Metallosphaera sedula atpA (A4Y189)
   enoyl-CoA hydratase (EC 4.2.1.17): Arabidopsis thaliana; Bos taurus ECHS1 (Q58DM8); Homo sapiens ECHS1 (P30084), EHHADH (Q08426)
   inhibitors (-): Acetoacetyl-CoA
49. S-Adenosyl-L-methionine + Tryptamine <-> S-Adenosyl-L-homocysteine + N-Methyltryptamine
   amine N-methyltransferase (EC 2.1.1.49): Homo sapiens INMT (O95050); Oryctolagus cuniculus INMT (O97972)
   inhibitors (-): N,N-Dimethyltryptamine; Naratriptan; Sumatriptan; Zolmitriptan
50. S-Adenosyl-L-methionine + Indolepyruvate <-> S-Adenosyl-L-homocysteine + 3-Methylindolepyruvate
51. S-Adenosyl-L-methionine + 5-Hydroxyindoleacetate <-> S-Adenosyl-L-homocysteine + 5-Methoxyindoleacetate
52. S-Adenosyl-L-methionine + N-Acetylserotonin <-> S-Adenosyl-L-homocysteine + Melatonin
   acetylserotonin O-methyltransferase (EC 2.1.1.4): Oryza sativa
53. S-Adenosyl-L-methionine + Serotonin <-> S-Adenosyl-L-homocysteine + N-Methylserotonin
   amine N-methyltransferase (EC 2.1.1.49): Oryctolagus cuniculus INMT (O97972)
54. H2O2 + Nitrite + N(alpha)-t-Butoxycarbonyl-L-tryptophanyl-glycineethylester <-> H2O + Nitro compound
   peroxidase (EC 1.11.1.7): Armoracia rusticana PRXC1A (P00433), PRXC1B (P15232), PRXC2 (P17179), PRXC3 (P17180), HRPE5 (P59121), HRPA2 (P80679), HRPN (Q42517); Bos taurus LPO (P80025)
55. H2O2 + Nitrite + N-Acetyl-L-tryptophanamide <-> H2O + Nitro compound
   peroxidase (EC 1.11.1.7): Armoracia rusticana PRXC1A (P00433), PRXC1B (P15232), PRXC2 (P17179), PRXC3 (P17180), HRPE5 (P59121), HRPA2 (P80679), HRPN (Q42517); Bos taurus LPO (P80025)
56. H2O2 + Nitrite + N-Acetyl-L-tryptophanethylester <-> H2O + Nitro compound
   peroxidase (EC 1.11.1.7): Armoracia rusticana PRXC1A (P00433), PRXC1B (P15232), PRXC2 (P17179), PRXC3 (P17180), HRPE5 (P59121), HRPA2 (P80679), HRPN (Q42517); Bos taurus LPO (P80025)
57. NAD+ + H2O + 5-(2'-Formylethyl)-4,6-dihydroxypicolinate <-> NADH + H+ + 5-(2'-Carboxyethyl)-4,6-dihydroxypicolinate
58. H2O + NADP+ + 5-(2'-Formylethyl)-4,6-dihydroxypicolinate <-> H+ + NADPH + 5-(2'-Carboxyethyl)-4,6-dihydroxypicolinate
59. CO2 + 5-(2'-Formylethyl)-4,6-dihydroxypicolinate <-> 5-(3'-Carboxy-3'-oxopropyl)-4,6-dihydroxypicolinate
60. O2 + 2,3-Dihydroxyindole <-> CO2 + Anthranilate
61. H2O + 2,3-Dihydroxyindole <-> O2 + Indoxyl
62. H2O + 3-Hydroxykynurenine <-> L-Alanine + 3-Hydroxyanthranilate
   kynureninase (EC 3.7.1.3): Homo sapiens KYNU (Q16719); Rattus norvegicus Kynu (P70712)
   inhibitors (-): 3,7-Dihydroxydesaminokynurenine; D-Kynurenine; L-Kynurenine
   cofactors: Pyridoxal phosphate
63. Glutaryl-CoA + Electron-transferring flavoprotein <-> CO2 + Crotonoyl-CoA + Reduced electron-transferring flavoprotein
   glutaryl-CoA dehydrogenase (EC 1.3.8.6): Homo sapiens GCDH (Q92947); Sus scrofa
64. 3-Hydroxyanthranilate + Activated methyl group <-> 3-Methoxyanthranilate
65. Serotonin + Activated methyl group <-> 5-Methoxytryptamine
66. H2O + Pyridine-2,3-dicarboxylate <-> 2-Amino-3-carboxymuconate semialdehyde
67. N-Acetylisatin <-> O2 + N-Acetylindoxyl
68. H2O + Betamipron <-> L-Alanine + Benzoate
69. O2 + Reduced flavoprotein + Melatonin <-> H2O + Oxidized flavoprotein + 6-Hydroxymelatonin
   unspecific monooxygenase (EC 1.14.14.1): Homo sapiens CYP1A1 (P04798), CYP1A2 (P05177), CYP1B1 (Q16678)
   inhibitors (-): (E)-2,3',4,5'-Tetramethoxystilbene
70. Indolepyruvate <-> CO2 + Indole-3-acetaldehyde
   indolepyruvate decarboxylase (EC 4.1.1.74): Enterobacter cloacae ipdC (P23234); Saccharomyces cerevisiae
71. Indole-3-acetaldoxime <-> Glucobrassicin
72. 5-Hydroxy-L-tryptophan <-> CO2 + Serotonin
   aromatic-L-amino-acid decarboxylase (EC 4.1.1.28): Sus scrofa DDC (P80041)
   cofactors: Pyridoxal phosphate
73. O2 + 5-Hydroxy-L-tryptophan <-> 5-Hydroxy-N-formylkynurenine
   indoleamine 2,3-dioxygenase (EC 1.13.11.52): Homo sapiens IDO1 (P14902); Mus musculus; Oryctolagus cuniculus
   cofactors: Heme
74. H2O + Formylkynurenine <-> L-Alanine + Formylanthranilate
   kynureninase (EC 3.7.1.3): Pseudomonas fluorescens kynU (P83788)
75. H2O + Formylkynurenine <-> Formate + L-Kynurenine
76. H2O + O2 + Tryptamine <-> NH3 + H2O2 + Indole-3-acetaldehyde
   monoamine oxidase (EC 1.4.3.4): Rattus norvegicus Maob (P19643), Maoa (P21396)
   pyridoxal 5'-phosphate synthase (EC 1.4.3.5): Homo sapiens PNPO (Q9NVS9)
   primary-amine oxidase (EC 1.4.3.21): Homo sapiens AOC2 (O75106)
   non-specific polyamine oxidase (EC 1.5.3.17): Ascaris suum
   cofactors: FAD; Riboflavin-5-phosphate
77. H2O + L-Formylkynurenine <-> L-Alanine + Formylanthranilate
78. H2O + L-Formylkynurenine <-> Formate + L-Kynurenine
   arylformamidase (EC 3.5.1.9): Cupriavidus metallidurans kynB (P0C8P4); Mus musculus Afmid (Q8K4H1)
79. Indole-3-acetamide <-> H2O + 3-Indoleacetonitrile
80. H2O + Indole-3-acetamide <-> NH3 + Indole-3-acetate
81. O2 + Indole <-> H2O + Indoxyl
82. O2 + Indole <-> 2-Formylaminobenzaldehyde
83. 3-Hydroxyanthranilate <-> CO2 + 2-Aminophenol
84. O2 + 3-Hydroxyanthranilate <-> 2-Amino-3-carboxymuconate semialdehyde
   3-hydroxyanthranilate 3,4-dioxygenase (EC 1.13.11.6): Cupriavidus metallidurans nbaC (Q1LCS4)
   cofactors: Fe2+
85. 2 O2 + 2 3-Hydroxyanthranilate <-> 2 H2O2 + Cinnavalininate
86. H2O + 2-Aminomuconate <-> NH3 + (Z)-5-Oxohex-2-enedioate
87. 4-(2-Aminophenyl)-2,4-dioxobutanoate <-> H2O + Kynurenate
88. H+ + NADPH + O2 + Kynurenate <-> NADP+ + 7,8-Dihydro-7,8-dihydroxykynurenate
89. NADH + H+ + O2 + Kynurenate <-> NAD+ + 7,8-Dihydro-7,8-dihydroxykynurenate
90. 4-(2-Amino-5-hydroxyphenyl)-2,4-dioxobutanoate <-> H2O + 6-Hydroxykynurenate
91. H2O + Crotonoyl-CoA <-> 3-Hydroxybutanoyl-CoA
   3-hydroxyoctanoyl-[acyl-carrier-protein] dehydratase (EC 4.2.1.59): Homo sapiens FASN (P49327)
   enoyl-CoA hydratase (EC 4.2.1.17): Bos taurus ECHS1 (Q58DM8); Homo sapiens ECHS1 (P30084), CDYL (Q9Y232); Mycobacterium tuberculosis htdZ (P9WNP3)
   crotonobetainyl-CoA hydratase (EC 4.2.1.149): Escherichia coli caiD (P31551)
   short-chain-enoyl-CoA hydratase (EC 4.2.1.150): Clostridium acetobutylicum crt (P52046)
92. NAD+ + H2O + Indole-3-acetaldehyde <-> NADH + H+ + Indole-3-acetate
   aldehyde dehydrogenase (NAD+) (EC 1.2.1.3): Homo sapiens ALDH2 (P05091)
   aldehyde dehydrogenase [NAD(P)+] (EC 1.2.1.5): Rattus norvegicus
93. H2O + O2 + Indole-3-acetaldehyde <-> H2O2 + Indole-3-acetate
   indole-3-acetaldehyde oxidase (EC 1.2.3.7): Arabidopsis thaliana AAO3 (Q7G9P4)
94. 2 H2O + 3-Indoleacetonitrile <-> NH3 + Indole-3-acetate
95. O2 + Melatonin <-> Formyl-N-acetyl-5-methoxykynurenamine
96. Anthranilate <-> 2-Formaminobenzoylacetate
97. Anthranilate <-> Indole-3-acetaldoxime
98. 2-Amino-3-carboxymuconate semialdehyde <-> CO2 + 2-Aminomuconate semialdehyde
99. N-Acetylindoxyl <-> Indoxyl
100. H2O + Glucobrassicin <-> D-Glucose + Sulfate + 3-Indoleacetonitrile + Sulfur
101. O2 + Serotonin <-> Formyl-5-hydroxykynurenamine
   indoleamine 2,3-dioxygenase (EC 1.13.11.52): Oryctolagus cuniculus
102. H2O + O2 + Serotonin <-> NH3 + H2O2 + 5-Hydroxyindoleacetaldehyde
   monoamine oxidase (EC 1.4.3.4): Mesocricetus auratus; Rattus norvegicus Maob (P19643), Maoa (P21396)
   inhibitors (-): 7-O-(2,3-Dihydroxypropyl)-daidzein; 7-O-2-(1,3-Dioxanyl)ethyl-daidzein; 7-O-4-Bromobutyl-daidzein; 7-O-4-Bromohexyl-daidzein; 7-O-Allyl-daidzein; 7-O-Ethyl-daidzein; 7-O-omega-Bromopropyl-daidzein; Daidzein-7-O-[omega-carboxydecyl] ether; Deczein; Hepzein; Hexzein
   cofactors: FAD
103. H2O + 5-Hydroxy-N-formylkynurenine <-> Formate + 5-Hydroxykynurenine
104. H2O + Formylanthranilate <-> Formate + Anthranilate
105. H2O + L-Kynurenine <-> L-Alanine + Anthranilate
   kynureninase (EC 3.7.1.3): Aspergillus niger; Cupriavidus metallidurans; Homo sapiens KYNU (Q16719); Penicillium roqueforti; Pseudomonas fluorescens kynU (P83788); Rattus norvegicus Kynu (P70712); Rhizopus stolonifer
   inhibitors (-): beta-Benzoyl-L-alanine; o-Aminobenzaldehyde; o-Methoxybenzoyladenine; o-Methoxybenzoylalanine
   cofactors: Pyridoxal phosphate
106. H+ + NADPH + O2 + L-Kynurenine <-> H2O + NADP+ + 3-Hydroxy-L-kynurenine
   kynurenine 3-monooxygenase (EC 1.14.13.9): Cytophaga hutchinsonii kmo (Q11PP7); Homo sapiens KMO (O15229); Pseudomonas fluorescens kmo (Q84HF5); Rattus norvegicus Kmo (O88867)
   inhibitors (-): (3-Nitrobenzoyl)alanine; 3-(5-Chloro-6-methyl-2-oxo-1,3-benzoxazol-3-yl)propanoic acid; 3-[5-Chloro-2-oxo-6-(pyridin-2-ylmethoxy)-1,3-benzoxazol-3-yl]propanoic acid; 3-[5-Chloro-2-oxo-6-[(1R)-1-pyridin-2-ylethoxy]-1,3-benzoxazol-3-yl]propanoic acid; 3-[5-Chloro-6-[(1R)-1-(6-methylpyridazin-3-yl)ethoxy]-1,2-benzoxazol-3-yl]propanoic acid; 3-[5-Chloro-6-[(1R)-1-pyridin-2-ylethoxy]-1,2-benzoxazol-3-yl]propanoic acid; 5-[(3-Nitrophenyl)methyl]-2H-tetrazole; 6-(3,4-Dichlorophenyl)pyrimidine-4-carboxylic acid; Pyridoxal; Pyridoxal phosphate
   cofactors: FAD
107. O2 + Indole-3-acetate <-> CO2 + 3-Methyldioxyindole
108. O2 + Indole-3-acetate <-> 2-Formaminobenzoylacetate
109. 3 O2 + 4 2-Aminophenol <-> 6 H2O + 2 Isophenoxazine
110. NAD+ + 7,8-Dihydro-7,8-dihydroxykynurenate <-> NADH + H+ + 7,8-Dihydroxykynurenate
111. NAD+ + H2O + 2-Aminomuconate semialdehyde <-> NADH + H+ + 2-Aminomuconate
112. NAD+ + H2O + 5-Hydroxyindoleacetaldehyde <-> NADH + H+ + 5-Hydroxyindoleacetate
   aldehyde dehydrogenase (NAD+) (EC 1.2.1.3): Homo sapiens ALDH2 (P05091), ADH1A (P07327)
113. H2O + O2 + 5-Hydroxyindoleacetaldehyde <-> O2 + 5-Hydroxyindoleacetate
114. 3-Hydroxy-L-kynurenine <-> CO2 + 3-Hydroxykynurenamine
115. H2O + 3-Hydroxy-L-kynurenine <-> L-Alanine + 3-Hydroxyanthranilate
   kynureninase (EC 3.7.1.3): Aspergillus niger; Cupriavidus metallidurans; Homo sapiens KYNU (Q16719); Penicillium roqueforti; Pseudomonas fluorescens kynU (P83788); Rattus norvegicus Kynu (P70712); Rhizopus stolonifer
   inhibitors (-): o-Methoxybenzoylalanine
   cofactors: Pyridoxal phosphate
116. O2 + 7,8-Dihydroxykynurenate <-> 5-(3'-Carboxy-3'-oxopropenyl)-4,6-dihydroxypicolinate
117. O2 + 7,8-Dihydroxykynurenate <-> 5-(3-Carboxy-3-oxopropenyl)-4,6-dihydroxypyridine-2-carboxylate
118. 5-Hydroxyindoleacetate <-> 5-Hydroxyindoleacetylglycine
119. O2 + 3-Hydroxykynurenamine <-> NH3 + H2O2 + 4,8-Dihydroxyquinoline
120. H+ + NADPH + 5-(3'-Carboxy-3'-oxopropenyl)-4,6-dihydroxypicolinate <-> NADP+ + 5-(3'-Carboxy-3'-oxopropyl)-4,6-dihydroxypicolinate